Curated chemical-gene interactions, Comparative Toxicogenomics Database (part 14 of 21)
Organism: Rattus norvegicus

- Melatonin inhibits the reaction [the compound affects the expression of TSHB] (PMID 23085516)
- Melatonin inhibits the reaction [the compound results in decreased expression of TSHB mRNA] (PMID 16948784)
- [the compound results in increased abundance of Cadmium] which results in decreased expression of TSKU mRNA (PMID 39012411)
- [the compound results in increased abundance of Cadmium] which results in decreased expression of TSNAX mRNA (PMID 39012411)
- [the compound results in increased abundance of Cadmium] which results in decreased expression of TSPAN2 mRNA (PMID 39012411)
- [the compound results in increased abundance of Cadmium] which results in decreased expression of TSPYL4 mRNA (PMID 39012411)
- [the compound results in increased abundance of Cadmium] which results in decreased expression of TTC9B mRNA (PMID 39012411)
- [the compound results in increased abundance of Cadmium] which results in increased expression of TTN mRNA (PMID 39012411)
- [the compound results in increased abundance of Cadmium] which results in decreased expression of TUBGCP6 mRNA (PMID 39012411)
- [the compound results in increased abundance of Cadmium] which results in decreased expression of TXNDC11 mRNA (PMID 39012411)
- agomelatine inhibits the reaction [[the compound results in increased abundance of Cadmium] which results in decreased expression of TXNRD1 mRNA] (PMID 37819390)
- [the compound results in increased abundance of Cadmium] which results in decreased expression of TXNRD1 mRNA (PMID 37819390)
- [the compound results in increased abundance of Cadmium] which results in increased expression of TXNRD1 mRNA (PMID 39012411)
- [the compound co-treated with diallyl disulfide] results in decreased expression of UBE2H mRNA (PMID 31077537)
- Acetylcysteine inhibits the reaction [the compound results in decreased expression of UCP2 mRNA] (PMID 36493885)
- [the compound results in increased abundance of Cadmium] which results in increased expression of UGT2A3 mRNA (PMID 39012411)
- [the compound results in increased abundance of Cadmium] which results in decreased expression of UNC13B mRNA (PMID 39012411)
- [the compound results in increased abundance of Cadmium] which results in increased expression of UPB1 mRNA (PMID 39012411)
- [the compound results in increased abundance of Cadmium] which results in increased expression of USH1G mRNA (PMID 39012411)
- [the compound results in increased abundance of Cadmium] which results in decreased expression of USP13 mRNA (PMID 39012411)
- [the compound results in increased abundance of Cadmium] which results in decreased expression of USP24 mRNA (PMID 39012411)
- [the compound results in increased abundance of Cadmium] which results in decreased expression of USP48 mRNA (PMID 39012411)
- [the compound results in increased abundance of Cadmium] which results in increased expression of UST5R mRNA (PMID 39012411)
- [the compound results in increased abundance of Cadmium] which results in increased expression of UTS2 mRNA (PMID 39012411)
- [the compound results in increased abundance of Cadmium] which results in increased expression of VAV3 mRNA (PMID 39012411)
- [the compound results in increased abundance of Cadmium] which results in decreased expression of VDR mRNA (PMID 37244046)
- [the compound results in increased abundance of Cadmium] which results in decreased expression of VDR protein (PMID 37244046)
- Calcium Carbonate promotes the reaction [Cholecalciferol inhibits the reaction [[the compound results in increased abundance of Cadmium] which results in decreased expression of VDR mRNA]] (PMID 37244046)
- Calcium Carbonate promotes the reaction [Cholecalciferol inhibits the reaction [[the compound results in increased abundance of Cadmium] which results in decreased expression of VDR protein]] (PMID 37244046)
- Cholecalciferol inhibits the reaction [[the compound results in increased abundance of Cadmium] which results in decreased expression of VDR mRNA] (PMID 37244046)
- Cholecalciferol inhibits the reaction [[the compound results in increased abundance of Cadmium] which results in decreased expression of VDR protein] (PMID 37244046)
- [the compound results in increased abundance of Cadmium] which results in increased expression of VGF mRNA (PMID 39012411)
- [the compound results in increased abundance of Cadmium] which results in decreased expression of VGLL4 mRNA (PMID 39012411)
- Qing Ye Dan inhibits the reaction [the compound results in increased expression of VIM protein] (PMID 28992620)
- [sodium arsenite co-treated with the compound co-treated with lead acetate] results in increased expression of VIM protein (PMID 39722890)
- [the compound results in increased abundance of Cadmium] which results in decreased expression of VLDLR mRNA (PMID 39012411)
- [the compound results in increased abundance of Cadmium] which results in decreased expression of VOM2R11 mRNA (PMID 39012411)
- [the compound results in increased abundance of Cadmium] which results in decreased expression of VWA3A mRNA (PMID 39012411)
- [the compound results in increased abundance of Cadmium] which results in decreased expression of WDPCP mRNA (PMID 39012411)
- [the compound results in increased abundance of Cadmium] which results in decreased expression of WDR26 mRNA (PMID 39012411)
- [the compound results in increased abundance of Cadmium] which results in increased expression of WIF1 mRNA (PMID 39012411)
- [the compound results in increased abundance of Cadmium] which results in decreased expression of WIPF1 mRNA (PMID 39012411)
- [the compound results in increased abundance of Cadmium] which results in decreased expression of WLS mRNA (PMID 39012411)
- [the compound results in increased abundance of Cadmium] which results in decreased expression of WNK1 mRNA (PMID 39012411)
- Melatonin inhibits the reaction [the compound results in decreased expression of WNT3A protein] (PMID 31809235)
- [the compound results in increased abundance of Cadmium] which results in decreased expression of WNT5B mRNA (PMID 39012411)
- [the compound results in increased abundance of Cadmium] which results in decreased expression of WWTR1 mRNA (PMID 39012411)
- 4-phenylbutyric acid inhibits the reaction [[the compound results in increased abundance of Cadmium] which results in increased expression of XBP1 mRNA] (PMID 38001299)
- 4-phenylbutyric acid inhibits the reaction [[the compound results in increased abundance of Cadmium] which results in increased expression of XBP1 protein] (PMID 38001299)
- [the compound results in increased abundance of Cadmium] which results in increased expression of XBP1 mRNA (PMID 38001299)
- [the compound results in increased abundance of Cadmium] which results in increased expression of XBP1 protein (PMID 38001299)
- isoquercitrin inhibits the reaction [[the compound results in increased abundance of Cadmium] which results in increased expression of XBP1 mRNA] (PMID 38001299)
- isoquercitrin inhibits the reaction [[the compound results in increased abundance of Cadmium] which results in increased expression of XBP1 protein] (PMID 38001299)
- Resveratrol inhibits the reaction [the compound results in increased expression of XBP1 mRNA] (PMID 31433112)
- Resveratrol inhibits the reaction [the compound results in increased expression of XBP1 protein] (PMID 31433112)
- Rutin inhibits the reaction [the compound results in increased expression of XBP1 mRNA] (PMID 30973085)
- Rutin inhibits the reaction [the compound results in increased expression of XBP1 protein] (PMID 30973085)
- [the compound results in increased abundance of Cadmium] which results in increased expression of XIRP2 mRNA (PMID 39012411)
- [the compound results in increased abundance of Cadmium] which results in increased expression of YOD1 mRNA (PMID 39012411)
- [the compound results in increased abundance of Cadmium] which results in increased expression of YPEL2 mRNA (PMID 39012411)
- [the compound results in increased abundance of Cadmium] which results in decreased expression of YWHAE mRNA (PMID 39012411)
- [the compound results in increased abundance of Cadmium] which results in decreased expression of ZBTB49 mRNA (PMID 39012411)
- [the compound results in increased abundance of Cadmium] which results in decreased expression of ZBTB8A mRNA (PMID 39012411)
- [the compound results in increased abundance of Cadmium] which results in decreased expression of ZC3H6 mRNA (PMID 39012411)
- [the compound results in increased abundance of Cadmium] which results in decreased expression of ZC3HAV1L mRNA (PMID 39012411)
- [the compound results in increased abundance of Cadmium] which results in increased expression of ZCWPW2 mRNA (PMID 39012411)
- [the compound results in increased abundance of Cadmium] which results in increased expression of ZDHHC17 mRNA (PMID 39012411)
- [the compound results in increased abundance of Cadmium] which results in increased expression of ZDHHC22 mRNA (PMID 39012411)
- [the compound results in increased abundance of Cadmium] which results in decreased expression of ZDHHC6 mRNA (PMID 39012411)
- [sodium arsenite co-treated with the compound co-treated with lead acetate] results in increased expression of ZEB1 protein (PMID 39722890)
- [the compound results in increased abundance of Cadmium] which results in decreased expression of ZFHX4 mRNA (PMID 39012411)
- [the compound results in increased abundance of Cadmium] which results in decreased expression of ZFP157 mRNA (PMID 39012411)
- [the compound results in increased abundance of Cadmium] which results in increased expression of ZFP280B mRNA (PMID 39012411)
- [the compound results in increased abundance of Cadmium] which results in decreased expression of ZFP354C mRNA (PMID 39012411)
- [the compound results in increased abundance of Cadmium] which results in decreased expression of ZFP445 mRNA (PMID 39012411)
- [the compound results in increased abundance of Cadmium] which results in decreased expression of ZFP532 mRNA (PMID 39012411)
- [the compound results in increased abundance of Cadmium] which results in decreased expression of ZFP775 mRNA (PMID 39012411)
- [the compound results in increased abundance of Cadmium] which results in decreased expression of ZFP865 mRNA (PMID 39012411)
- [the compound results in increased abundance of Cadmium] which results in decreased expression of ZFP870 mRNA (PMID 39012411)
- [the compound results in increased abundance of Cadmium] which results in decreased expression of ZFP94 mRNA (PMID 39012411)
- [the compound results in increased abundance of Cadmium] which results in decreased expression of ZMYND10 mRNA (PMID 39012411)
- [the compound results in increased abundance of Cadmium] which results in increased expression of ZNRF4 mRNA (PMID 39012411)
- [the compound results in increased abundance of Cadmium] which results in decreased expression of ZPBP2 mRNA (PMID 39012411)

Effects on cell and tissue processes:
- the compound results in decreased acetylcholinesterase activity, in Brain (PMID 27803291)
- hesperetin inhibits the reaction [the compound results in decreased acetylcholinesterase activity], in Brain (PMID 27803291)
- [the compound results in increased abundance of Cadmium] which results in increased acid phosphatase activity, in Plasma (PMID 26089033)
- the compound results in increased acid phosphatase activity, in Plasma (PMID 25022247)
- Grape Seed Proanthocyanidins inhibits the reaction [[the compound results in increased abundance of Cadmium] which results in increased acid phosphatase activity], in Plasma (PMID 26089033)
- Plant Extracts inhibits the reaction [the compound results in increased acid phosphatase activity], in Plasma (PMID 25022247)
- [the compound results in increased abundance of Cadmium] which results in decreased actin filament polymerization, in Leydig Cells, Cell Line, Tumor (PMID 35121256)
- CORO1A protein affects the reaction [[the compound results in increased abundance of Cadmium] which results in decreased actin filament polymerization], in Leydig Cells, Cell Line, Tumor (PMID 35121256)
- [the compound results in increased abundance of Cadmium] which results in decreased adipose tissue development, in Adipose Tissue, White (PMID 33280922)
- the compound results in increased ADP metabolic process, in Lymphocytes (PMID 25064450)
- [the compound results in increased ADP metabolic process] which results in increased hydrolysis of Adenosine Diphosphate, in Lymphocytes (PMID 25064450)
- Quercetin inhibits the reaction [the compound results in increased ADP metabolic process], in Lymphocytes (PMID 25064450)
- Quercetin inhibits the reaction [[the compound results in increased ADP metabolic process] which results in increased hydrolysis of Adenosine Diphosphate], in Lymphocytes (PMID 25064450)
- the compound results in decreased alkaline phosphatase activity, in Bone and Bones (PMID 22708652)
- [the compound results in increased abundance of Cadmium] which results in decreased alkaline phosphatase activity, in Plasma (PMID 26089033)
- [the compound results in increased abundance of Cadmium] which results in increased alkaline phosphatase activity, in Serum (PMID 31639282, 36718047)
- the compound results in increased alkaline phosphatase activity, in Serum (PMID 23961183)
- the compound results in increased alkaline phosphatase activity, in Plasma (PMID 25022247)
- the compound results in increased alkaline phosphatase activity, in Testis (PMID 22356231)
- dendropanoxide inhibits the reaction [[the compound results in increased abundance of Cadmium] which results in increased alkaline phosphatase activity], in Serum (PMID 36718047)
- Fatty Acids, Omega-3 inhibits the reaction [[[nickel chloride results in increased abundance of Nickel] co-treated with [the compound results in increased abundance of Cadmium]] results in increased alkaline phosphatase activity], in Serum (PMID 31639282)
- Grape Seed Proanthocyanidins inhibits the reaction [[the compound results in increased abundance of Cadmium] which results in decreased alkaline phosphatase activity], in Plasma (PMID 26089033)
- kolaviron inhibits the reaction [the compound results in increased alkaline phosphatase activity], in Testis (PMID 22356231)
- [[nickel chloride results in increased abundance of Nickel] co-treated with [the compound results in increased abundance of Cadmium]] results in increased alkaline phosphatase activity, in Serum (PMID 31639282)
- Plant Extracts inhibits the reaction [the compound results in increased alkaline phosphatase activity], in Serum (PMID 23961183)
- Plant Extracts inhibits the reaction [the compound results in increased alkaline phosphatase activity], in Plasma (PMID 25022247)
- Quercetin inhibits the reaction [the compound results in increased alkaline phosphatase activity], in Testis (PMID 22356231)
- Silymarin inhibits the reaction [[the compound results in increased abundance of Cadmium] which results in increased alkaline phosphatase activity], in Serum (PMID 36718047)
- [the compound results in increased abundance of Cadmium] which results in decreased amylase activity, in Pancreas (PMID 38712533)
- Ascorbic Acid inhibits the reaction [the compound results in increased amylase secretion], in Blood, Serum (PMID 38284084)
- the compound results in increased amylase secretion, in Blood, Serum (PMID 38284084)
- Metformin inhibits the reaction [the compound results in increased amylase secretion], in Blood, Serum (PMID 38284084)
- taxifolin inhibits the reaction [the compound results in increased amylase secretion], in Blood, Serum (PMID 38284084)
- 3,3',4,5'-tetrahydroxystilbene inhibits the reaction [the compound results in increased antioxidant activity], in Testis (PMID 31496657)
- the compound results in decreased antioxidant activity, in Brain (PMID 31650140)
- the compound results in increased antioxidant activity, in Testis (PMID 31496657)
- Trehalose analog inhibits the reaction [the compound results in decreased antioxidant activity], in Brain (PMID 31650140)
- [the compound results in increased abundance of Cadmium] which results in increased apoptotic body, in Granulosa Cells (PMID 33652105)
- [the compound results in increased abundance of Cadmium] which results in increased apoptotic chromosome condensation, in Hippocampus (PMID 35489423)
- [the compound results in increased abundance of Cadmium] which results in increased apoptotic chromosome condensation, in Brain, Hippocampus, Dentate Gyrus (PMID 38595292)
- the compound results in increased apoptotic chromosome condensation, in Fetus, CA1 Region, Hippocampal (PMID 29548726)
- the compound results in increased apoptotic chromosome condensation, in Cerebral Cortex (PMID 32392679)
- protocatechuic acid inhibits the reaction [the compound results in increased apoptotic chromosome condensation], in Cerebral Cortex (PMID 32392679)
- the compound results in increased apoptotic DNA fragmentation, in PC12 Cells (PMID 24111524, 28390674)
- celastrol inhibits the reaction [the compound results in increased apoptotic DNA fragmentation], in PC12 Cells (PMID 24111524)
- zinc chloride inhibits the reaction [the compound results in increased apoptotic DNA fragmentation], in PC12 Cells (PMID 28390674)
- 2-(4-morpholinyl)-8-phenyl-4H-1-benzopyran-4-one inhibits the reaction [Resveratrol inhibits the reaction [the compound results in increased apoptotic process]], in Hippocampus, Neurons, Cells, Cultured (PMID 31433112)
- 2-chloro-5-nitrobenzanilide inhibits the reaction [[the compound co-treated with lead acetate] results in increased apoptotic process], in Brain, Astrocytes, Cells, Cultured (PMID 28283887)
- 2-chloro-5-nitrobenzanilide inhibits the reaction [[the compound co-treated with sodium arsenite] results in increased apoptotic process], in Brain, Astrocytes, Cells, Cultured (PMID 28283887)
- 2-chloro-5-nitrobenzanilide inhibits the reaction [the compound results in increased apoptotic process], in Brain, Astrocytes, Cells, Cultured (PMID 28283887)
- 2-chloro-5-nitrobenzanilide inhibits the reaction [[sodium arsenate co-treated with lead acetate co-treated with the compound] results in increased apoptotic process], in Brain, Astrocytes, Cells, Cultured (PMID 28283887)
- 4-phenylbutyric acid inhibits the reaction [[the compound results in increased abundance of Cadmium] which results in increased apoptotic process], in Liver, Cell Line, Transformed (PMID 38001299)
- 6-chloro-2,3,4,9-tetrahydro-1H-carbazole-1-carboxamide inhibits the reaction [Resveratrol inhibits the reaction [the compound results in increased apoptotic process]], in Hippocampus, Neurons, Cells, Cultured (PMID 31433112)
- AKT activator SC79 inhibits the reaction [gamma-glutamylcysteine inhibits the reaction [[the compound results in increased abundance of Cadmium] which results in increased apoptotic process]], in PC12 Cells (PMID 34767868)
- Anisomycin inhibits the reaction [gamma-glutamylcysteine inhibits the reaction [[the compound results in increased abundance of Cadmium] which results in increased apoptotic process]], in PC12 Cells (PMID 34767868)
- the compound affects apoptotic process, in Pituitary Gland, Cells, Cultured (PMID 15842833)
- [the compound co-treated with lead acetate] results in increased apoptotic process, in Kidney Tubules, Epithelial Cells (PMID 25031709)
- [the compound co-treated with lead acetate] results in increased apoptotic process, in Liver, Hepatocytes (PMID 25031709)
- [the compound co-treated with sodium arsenite] results in increased apoptotic process, in Brain, Astrocytes, Cells, Cultured (PMID 28283887)
- the compound inhibits the reaction [alpha-Amino-3-hydroxy-5-methyl-4-isoxazolepropionic Acid inhibits the reaction [Phencyclidine results in increased apoptotic process]], in Brain (PMID 24995437)
- [the compound results in increased abundance of Cadmium] which affects apoptotic process, in Granulosa Cells (PMID 39119833)
- [the compound results in increased abundance of Cadmium] which results in increased apoptotic process, in Fetus, Osteoblasts, Cells, Cultured (PMID 32599263)
- [the compound results in increased abundance of Cadmium] which results in increased apoptotic process, in Liver (PMID 36718047, 38712533)
- [the compound results in increased abundance of Cadmium] which results in increased apoptotic process, in Fetus, Skull, Osteoblasts, Cells, Cultured (PMID 33031904)
- [the compound results in increased abundance of Cadmium] which results in increased apoptotic process, in Granulosa Cells (PMID 33652105)
- [the compound results in increased abundance of Cadmium] which results in increased apoptotic process, in PC12 Cells (PMID 34558789, 34767868)
- [the compound results in increased abundance of Cadmium] which results in increased apoptotic process, in Liver, Cell Line, Transformed (PMID 38001299)
- [the compound results in increased abundance of Cadmium] which results in increased apoptotic process, in Testis, Germ Cells (PMID 38841432)
- the compound results in increased apoptotic process, in Ovarian Follicle (PMID 24462979)
- the compound results in increased apoptotic process, in Kidney Cortex (PMID 23650964, 29421648)
- the compound results in increased apoptotic process, in Kidney Medulla (PMID 23650964)
- the compound results in increased apoptotic process, in Brain, Cell Line, Tumor (PMID 9822662)
- the compound results in increased apoptotic process, in Spleen (PMID 25446329)
- the compound results in increased apoptotic process, in Testis (PMID 10647914, 28457857)
- the compound results in increased apoptotic process, in Prostate (PMID 10647914)
- the compound results in increased apoptotic process, in Kidney Tubules, Proximal, Cell Line (PMID 10506578)
- the compound results in increased apoptotic process, in Hepatocytes (PMID 21181359)
- the compound results in increased apoptotic process, in Brain, Astrocytes, Cells, Cultured (PMID 28283887)
- the compound results in increased apoptotic process, in Brain, Astrocytes (PMID 28283887)
- the compound results in increased apoptotic process, in Hippocampus, Neurons, Cells, Cultured (PMID 31433112)
- CASR protein affects the reaction [[the compound results in increased abundance of Cadmium] which results in increased apoptotic process], in Fetus, Osteoblasts, Cells, Cultured (PMID 32599263)
- Curcumin inhibits the reaction [[the compound results in increased abundance of Cadmium] which results in increased apoptotic process], in Testis, Germ Cells (PMID 38841432)
- Curcumin inhibits the reaction [the compound results in increased apoptotic process], in Kidney Cortex (PMID 29421648)
- dendropanoxide inhibits the reaction [[the compound results in increased abundance of Cadmium] which results in increased apoptotic process], in Liver (PMID 36718047)
- dorsomorphin inhibits the reaction [Resveratrol inhibits the reaction [the compound results in increased apoptotic process]], in Hippocampus, Neurons, Cells, Cultured (PMID 31433112)
- gamma-glutamylcysteine inhibits the reaction [[the compound results in increased abundance of Cadmium] which results in increased apoptotic process], in PC12 Cells (PMID 34767868)
- isoquercitrin inhibits the reaction [[the compound results in increased abundance of Cadmium] which results in increased apoptotic process], in Liver, Cell Line, Transformed (PMID 38001299)
- [lead acetate co-treated with the compound] results in increased apoptotic process, in Brain, Astrocytes, Cells, Cultured (PMID 28283887)
- MIR34A mRNA affects the reaction [[the compound results in increased abundance of Cadmium] which results in increased apoptotic process], in PC12 Cells (PMID 34558789)
- pifithrin inhibits the reaction [[the compound results in increased abundance of Cadmium] which results in increased apoptotic process], in Fetus, Skull, Osteoblasts, Cells, Cultured (PMID 33031904)
- PPARG protein affects the reaction [[sodium arsenate co-treated with lead acetate co-treated with the compound] results in increased apoptotic process], in Brain, Astrocytes, Cells, Cultured (PMID 28283887)
- Resveratrol inhibits the reaction [the compound results in increased apoptotic process], in Hippocampus, Neurons, Cells, Cultured (PMID 31433112)
- Silymarin inhibits the reaction [[the compound results in increased abundance of Cadmium] which results in increased apoptotic process], in Liver (PMID 36718047)
- [sodium arsenate co-treated with lead acetate co-treated with the compound] results in increased apoptotic process, in Brain, Astrocytes, Cells, Cultured (PMID 28283887)
- [sodium arsenate co-treated with lead acetate co-treated with the compound] results in increased apoptotic process, in Brain, Astrocytes (PMID 28283887)
- [sodium arsenite co-treated with the compound co-treated with lead acetate] results in increased astrocyte activation, in Astrocytes, Cell Line, Tumor (PMID 26396915)
- the compound results in decreased ATP hydrolysis activity, in Liver (PMID 23961183)
- the compound results in decreased ATP hydrolysis activity, in Brain (PMID 27803291)
- hesperetin inhibits the reaction [the compound results in decreased ATP hydrolysis activity], in Brain (PMID 27803291)
- Plant Extracts inhibits the reaction [the compound results in decreased ATP hydrolysis activity], in Liver (PMID 23961183)
- [the compound results in increased abundance of Cadmium] which affects ATP metabolic process, in Fetus, Cerebral Cortex, Neurons, Cells, Cultured, Intracellular Space (PMID 36527706)
- [the compound results in increased abundance of Cadmium] which affects ATP metabolic process, in PC12 Cells, Intracellular Space (PMID 36527706)
- [[the compound results in increased abundance of Cadmium] which affects ATP metabolic process] which results in decreased abundance of Adenosine Triphosphate, in Fetus, Cerebral Cortex, Neurons, Cells, Cultured, Intracellular Space (PMID 36527706)
- [[the compound results in increased abundance of Cadmium] which affects ATP metabolic process] which results in decreased abundance of Adenosine Triphosphate, in PC12 Cells, Intracellular Space (PMID 36527706)
- the compound results in increased ATP metabolic process, in Lymphocytes (PMID 25064450)
- [the compound results in increased ATP metabolic process] which results in increased hydrolysis of Adenosine Triphosphate, in Lymphocytes (PMID 25064450)
- puerarin inhibits the reaction [[[the compound results in increased abundance of Cadmium] which affects ATP metabolic process] which results in decreased abundance of Adenosine Triphosphate], in Fetus, Cerebral Cortex, Neurons, Cells, Cultured, Intracellular Space (PMID 36527706)
- puerarin inhibits the reaction [[[the compound results in increased abundance of Cadmium] which affects ATP metabolic process] which results in decreased abundance of Adenosine Triphosphate], in PC12 Cells, Intracellular Space (PMID 36527706)
- Quercetin inhibits the reaction [the compound results in increased ATP metabolic process], in Lymphocytes (PMID 25064450)
- Quercetin inhibits the reaction [[the compound results in increased ATP metabolic process] which results in increased hydrolysis of Adenosine Triphosphate], in Lymphocytes (PMID 25064450)
- SRT1720 inhibits the reaction [[[the compound results in increased abundance of Cadmium] which affects ATP metabolic process] which results in decreased abundance of Adenosine Triphosphate], in Fetus, Cerebral Cortex, Neurons, Cells, Cultured, Intracellular Space (PMID 36527706)
- SRT1720 inhibits the reaction [[[the compound results in increased abundance of Cadmium] which affects ATP metabolic process] which results in decreased abundance of Adenosine Triphosphate], in PC12 Cells, Intracellular Space (PMID 36527706)
- [the compound results in increased abundance of Cadmium] which results in decreased autophagosome-lysosome fusion, in Kidney, Epithelial Cells, Cell Line, Lysosomes (PMID 34695510)
- NFE2L2 protein affects the reaction [[the compound results in increased abundance of Cadmium] which results in decreased autophagosome-lysosome fusion], in Kidney, Epithelial Cells, Cell Line, Lysosomes (PMID 34695510)
- [the compound results in increased abundance of Cadmium] which results in increased autophagosome organization, in Kidney, Epithelial Cells, Cell Line (PMID 34695510)
- NFE2L2 protein affects the reaction [[the compound results in increased abundance of Cadmium] which results in increased autophagosome organization], in Kidney, Epithelial Cells, Cell Line (PMID 34695510)
- the compound results in increased autophagy, in Kidney, Mesangial Cells, Cells, Cultured (PMID 29218509)
- [the compound co-treated with lead acetate] results in increased autophagy of mitochondrion, in Kidney Tubules, Epithelial Cells (PMID 25031709)
- [the compound co-treated with lead acetate] results in increased autophagy of mitochondrion, in Liver, Hepatocytes (PMID 25031709)
- [sodium arsenite co-treated with lead acetate co-treated with the compound] results in decreased axon development, in Corpus Callosum (PMID 23680456)
- [sodium arsenite co-treated with lead acetate co-treated with the compound] results in decreased axon development, in Optic Nerve (PMID 23680456)
- the compound affects C-5 methylation of cytosine, in Granulosa Cells (PMID 33865896)
- [the compound affects C-5 methylation of cytosine] which results in increased DNA hypermethylation, in Granulosa Cells (PMID 33865896)
- [the compound affects C-5 methylation of cytosine] which results in increased DNA hypomethylation, in Granulosa Cells (PMID 33865896)
- the compound results in increased calcium ion import, in Cerebellum, Neurons, Cells, Cultured (PMID 29100878)
- Ascorbic Acid inhibits the reaction [the compound results in decreased catalase activity], in Liver (PMID 38284084)
- the compound results in decreased catalase activity, in Liver (PMID 38284084)

Compound: Cadmium Chloride (MeSH D019256)
